IL8-mediated signaling events

Organism: Homo sapiens
Source: NCI-Nature Pathway Interaction Database il8_pathway

Steps (the source gives no order):

Reaction 1
Inputs: IL8 (CXCL8)
Location: extracellular region

Reaction 2
Inputs: IL8 (CXCL8)
Location: extracellular region

Participating genes (1): CXCL8